PathWhiz transport with no transporter recorded (Rattus norvegicus)

PE(14:0/22:2(13Z,16Z)): Endoplasmic Reticulum Membrane <=> Mitochondrial Inner Membrane
PS(14:0/22:4(7Z,10Z,13Z,16Z)): Endoplasmic Reticulum Membrane => Mitochondrial Inner Membrane
PE(14:0/22:4(7Z,10Z,13Z,16Z)): Endoplasmic Reticulum Membrane <=> Mitochondrial Inner Membrane
PS(14:0/22:5(4Z,7Z,10Z,13Z,16Z)): Endoplasmic Reticulum Membrane => Mitochondrial Inner Membrane
PE(14:0/22:5(4Z,7Z,10Z,13Z,16Z)): Endoplasmic Reticulum Membrane <=> Mitochondrial Inner Membrane
PS(14:0/22:5(7Z,10Z,13Z,16Z,19Z)): Endoplasmic Reticulum Membrane => Mitochondrial Inner Membrane
PE(14:0/22:5(7Z,10Z,13Z,16Z,19Z)): Endoplasmic Reticulum Membrane <=> Mitochondrial Inner Membrane
PS(14:0/22:6(4Z,7Z,10Z,13Z,16Z,19Z)): Endoplasmic Reticulum Membrane => Mitochondrial Inner Membrane
PE(14:0/22:6(4Z,7Z,10Z,13Z,16Z,19Z)): Endoplasmic Reticulum Membrane <=> Mitochondrial Inner Membrane
PS(14:0/24:0): Endoplasmic Reticulum Membrane => Mitochondrial Inner Membrane
PE(14:0/24:0): Endoplasmic Reticulum Membrane <=> Mitochondrial Inner Membrane
PE(14:0/24:1(15Z)): Endoplasmic Reticulum Membrane <=> Mitochondrial Inner Membrane
PE(14:1(9Z)/14:1(9Z)): Endoplasmic Reticulum Membrane <=> Mitochondrial Inner Membrane
PS(14:1(9Z)/15:0): Endoplasmic Reticulum Membrane => Mitochondrial Inner Membrane
PE(14:1(9Z)/15:0): Endoplasmic Reticulum Membrane <=> Mitochondrial Inner Membrane
PS(14:1(9Z)/16:0): Endoplasmic Reticulum Membrane => Mitochondrial Inner Membrane
PE(14:1(9Z)/16:0): Endoplasmic Reticulum Membrane <=> Mitochondrial Inner Membrane
PS(14:1(9Z)/16:1(9Z)): Endoplasmic Reticulum Membrane => Mitochondrial Inner Membrane
PE(14:1(9Z)/16:1(9Z)): Endoplasmic Reticulum Membrane <=> Mitochondrial Inner Membrane
PS(14:1(9Z)/18:0): Endoplasmic Reticulum Membrane => Mitochondrial Inner Membrane
PE(14:1(9Z)/18:0): Endoplasmic Reticulum Membrane <=> Mitochondrial Inner Membrane
PS(14:1(9Z)/18:1(11Z)): Endoplasmic Reticulum Membrane => Mitochondrial Inner Membrane
PE(14:1(9Z)/18:1(11Z)): Endoplasmic Reticulum Membrane <=> Mitochondrial Inner Membrane
PS(14:1(9Z)/18:1(9Z)): Endoplasmic Reticulum Membrane => Mitochondrial Inner Membrane
PE(14:1(9Z)/18:1(9Z)): Endoplasmic Reticulum Membrane <=> Mitochondrial Inner Membrane
PS(14:1(9Z)/18:2(9Z,12Z)): Endoplasmic Reticulum Membrane => Mitochondrial Inner Membrane
PE(14:1(9Z)/18:2(9Z,12Z)): Endoplasmic Reticulum Membrane <=> Mitochondrial Inner Membrane
PS(14:1(9Z)/18:3(6Z,9Z,12Z)): Endoplasmic Reticulum Membrane => Mitochondrial Inner Membrane
PE(14:1(9Z)/18:3(6Z,9Z,12Z)): Endoplasmic Reticulum Membrane <=> Mitochondrial Inner Membrane
PS(14:1(9Z)/18:3(9Z,12Z,15Z)): Endoplasmic Reticulum Membrane => Mitochondrial Inner Membrane
PE(14:1(9Z)/18:3(9Z,12Z,15Z)): Endoplasmic Reticulum Membrane <=> Mitochondrial Inner Membrane
PS(14:1(9Z)/18:4(6Z,9Z,12Z,15Z)): Endoplasmic Reticulum Membrane => Mitochondrial Inner Membrane; Tetracosanoyl-CoA  : Cytosol => Peroxisome
PE(14:1(9Z)/18:4(6Z,9Z,12Z,15Z)): Endoplasmic Reticulum Membrane <=> Mitochondrial Inner Membrane
PS(14:1(9Z)/20:0): Endoplasmic Reticulum Membrane => Mitochondrial Inner Membrane
PE(14:1(9Z)/20:0): Endoplasmic Reticulum Membrane <=> Mitochondrial Inner Membrane
PS(14:1(9Z)/20:1(11Z)): Endoplasmic Reticulum Membrane => Mitochondrial Inner Membrane
PE(14:1(9Z)/20:1(11Z)): Endoplasmic Reticulum Membrane <=> Mitochondrial Inner Membrane
PS(14:1(9Z)/20:2(11Z,14Z)): Endoplasmic Reticulum Membrane => Mitochondrial Inner Membrane
PE(14:1(9Z)/20:2(11Z,14Z)): Endoplasmic Reticulum Membrane <=> Mitochondrial Inner Membrane
PS(14:1(9Z)/20:3(5Z,8Z,11Z)): Endoplasmic Reticulum Membrane => Mitochondrial Inner Membrane
PE(14:1(9Z)/20:3(5Z,8Z,11Z)): Endoplasmic Reticulum Membrane <=> Mitochondrial Inner Membrane
PS(14:1(9Z)/20:3(8Z,11Z,14Z)): Endoplasmic Reticulum Membrane => Mitochondrial Inner Membrane; L-Threonine: Extracellular Space => Cytosol
PE(14:1(9Z)/20:3(8Z,11Z,14Z)): Endoplasmic Reticulum Membrane <=> Mitochondrial Inner Membrane
PS(14:1(9Z)/20:4(5Z,8Z,11Z,14Z)): Endoplasmic Reticulum Membrane => Mitochondrial Inner Membrane; Caproic acid: Cytosol => Mitochondrial Matrix
PE(14:1(9Z)/20:4(5Z,8Z,11Z,14Z)): Endoplasmic Reticulum Membrane <=> Mitochondrial Inner Membrane
PS(14:1(9Z)/20:4(8Z,11Z,14Z,17Z)): Endoplasmic Reticulum Membrane => Mitochondrial Inner Membrane
PE(14:1(9Z)/20:4(8Z,11Z,14Z,17Z)): Endoplasmic Reticulum Membrane <=> Mitochondrial Inner Membrane
PS(14:1(9Z)/20:5(5Z,8Z,11Z,14Z,17Z)): Endoplasmic Reticulum Membrane => Mitochondrial Inner Membrane
PE(14:1(9Z)/20:5(5Z,8Z,11Z,14Z,17Z)): Endoplasmic Reticulum Membrane <=> Mitochondrial Inner Membrane
PE(14:1(9Z)/22:0): Endoplasmic Reticulum Membrane <=> Mitochondrial Inner Membrane
PS(14:1(9Z)/22:1(13Z)): Endoplasmic Reticulum Membrane => Mitochondrial Inner Membrane
PE(14:1(9Z)/22:1(13Z)): Endoplasmic Reticulum Membrane <=> Mitochondrial Inner Membrane
PE(14:1(9Z)/22:2(13Z,16Z)): Endoplasmic Reticulum Membrane <=> Mitochondrial Inner Membrane
PS(14:1(9Z)/22:4(7Z,10Z,13Z,16Z)): Endoplasmic Reticulum Membrane => Mitochondrial Inner Membrane
PE(14:1(9Z)/22:4(7Z,10Z,13Z,16Z)): Endoplasmic Reticulum Membrane <=> Mitochondrial Inner Membrane
PS(14:1(9Z)/22:5(4Z,7Z,10Z,13Z,16Z)): Endoplasmic Reticulum Membrane => Mitochondrial Inner Membrane; 11b-Hydroxyandrost-4-ene-3,17-dione: Mitochondrial Inner Membrane => Endoplasmic Reticulum Membrane
PE(14:1(9Z)/22:5(4Z,7Z,10Z,13Z,16Z)): Endoplasmic Reticulum Membrane <=> Mitochondrial Inner Membrane
PS(14:1(9Z)/22:5(7Z,10Z,13Z,16Z,19Z)): Endoplasmic Reticulum Membrane => Mitochondrial Inner Membrane
PE(14:1(9Z)/22:5(7Z,10Z,13Z,16Z,19Z)): Endoplasmic Reticulum Membrane <=> Mitochondrial Inner Membrane
PS(14:1(9Z)/22:6(4Z,7Z,10Z,13Z,16Z,19Z)): Endoplasmic Reticulum Membrane => Mitochondrial Inner Membrane
PE(14:1(9Z)/22:6(4Z,7Z,10Z,13Z,16Z,19Z)): Endoplasmic Reticulum Membrane <=> Mitochondrial Inner Membrane
PS(14:1(9Z)/24:0): Endoplasmic Reticulum Membrane => Mitochondrial Inner Membrane
PE(14:1(9Z)/24:0): Endoplasmic Reticulum Membrane <=> Mitochondrial Inner Membrane
PS(14:1(9Z)/24:1(15Z)): Endoplasmic Reticulum Membrane => Mitochondrial Inner Membrane
PE(14:1(9Z)/24:1(15Z)): Endoplasmic Reticulum Membrane <=> Mitochondrial Inner Membrane
PS(15:0/15:0): Endoplasmic Reticulum Membrane => Mitochondrial Inner Membrane
PE(15:0/15:0): Endoplasmic Reticulum Membrane <=> Mitochondrial Inner Membrane
PS(15:0/16:0): Endoplasmic Reticulum Membrane => Mitochondrial Inner Membrane
PE(15:0/16:0): Endoplasmic Reticulum Membrane <=> Mitochondrial Inner Membrane
PS(15:0/16:1(9Z)): Endoplasmic Reticulum Membrane => Mitochondrial Inner Membrane
PE(15:0/16:1(9Z)): Endoplasmic Reticulum Membrane <=> Mitochondrial Inner Membrane
PS(15:0/18:0): Endoplasmic Reticulum Membrane => Mitochondrial Inner Membrane
PE(15:0/18:0): Endoplasmic Reticulum Membrane <=> Mitochondrial Inner Membrane
PS(15:0/18:1(11Z)): Endoplasmic Reticulum Membrane => Mitochondrial Inner Membrane
PE(15:0/18:1(11Z)): Endoplasmic Reticulum Membrane <=> Mitochondrial Inner Membrane
PS(15:0/18:1(9Z)): Endoplasmic Reticulum Membrane => Mitochondrial Inner Membrane
PE(15:0/18:1(9Z)): Endoplasmic Reticulum Membrane <=> Mitochondrial Inner Membrane
PS(15:0/18:2(9Z,12Z)): Endoplasmic Reticulum Membrane => Mitochondrial Inner Membrane
PE(15:0/18:2(9Z,12Z)): Endoplasmic Reticulum Membrane <=> Mitochondrial Inner Membrane
PS(15:0/18:3(6Z,9Z,12Z)): Endoplasmic Reticulum Membrane => Mitochondrial Inner Membrane
PE(15:0/18:3(6Z,9Z,12Z)): Endoplasmic Reticulum Membrane <=> Mitochondrial Inner Membrane
PS(15:0/18:3(9Z,12Z,15Z)): Endoplasmic Reticulum Membrane => Mitochondrial Inner Membrane
PE(15:0/18:3(9Z,12Z,15Z)): Endoplasmic Reticulum Membrane <=> Mitochondrial Inner Membrane
PS(15:0/18:4(6Z,9Z,12Z,15Z)): Endoplasmic Reticulum Membrane => Mitochondrial Inner Membrane
PE(15:0/18:4(6Z,9Z,12Z,15Z)): Endoplasmic Reticulum Membrane <=> Mitochondrial Inner Membrane
PS(15:0/20:0): Endoplasmic Reticulum Membrane => Mitochondrial Inner Membrane
PE(15:0/20:0): Endoplasmic Reticulum Membrane <=> Mitochondrial Inner Membrane
PS(15:0/20:1(11Z)): Endoplasmic Reticulum Membrane => Mitochondrial Inner Membrane
PE(15:0/20:1(11Z)): Endoplasmic Reticulum Membrane <=> Mitochondrial Inner Membrane
PS(15:0/20:2(11Z,14Z)): Endoplasmic Reticulum Membrane => Mitochondrial Inner Membrane
PE(15:0/20:2(11Z,14Z)): Endoplasmic Reticulum Membrane <=> Mitochondrial Inner Membrane
PS(15:0/20:3(5Z,8Z,11Z)): Endoplasmic Reticulum Membrane => Mitochondrial Inner Membrane
PE(15:0/20:3(5Z,8Z,11Z)): Endoplasmic Reticulum Membrane <=> Mitochondrial Inner Membrane
PS(15:0/20:3(8Z,11Z,14Z)): Endoplasmic Reticulum Membrane => Mitochondrial Inner Membrane
PE(15:0/20:3(8Z,11Z,14Z)): Endoplasmic Reticulum Membrane <=> Mitochondrial Inner Membrane
PS(15:0/20:4(5Z,8Z,11Z,14Z)): Endoplasmic Reticulum Membrane => Mitochondrial Inner Membrane